# Testosterone acetate
KEGG compound C03027

## Properties
Formula: C21H30O3
Exact mass: 330.2195
Mol weight: 330.46

## Reactions
Progesterone + Oxygen + NADPH + H+ <=> Testosterone acetate + NADP+ + H2O (R02210, EC 1.14.13.54)
Progesterone + Reduced acceptor + Oxygen <=> Testosterone acetate + Acceptor + H2O (R02212, EC 1.14.99.4)

## Classification
Lipids > ST  Sterol lipids > ST02 Steroids > ST0202 C19 steroids (androgens) and derivatives

## Cross-references
CAS: 1045-69-8
PubChem: 5932
ChEBI: 16524
LIPIDMAPS: LMST02020057
J-GLOBAL: J38.390B
